Target family: IKK family
Class: enzyme

Members:
1. component of inhibitor of nuclear factor kappa B kinase complex: CHUK (component of inhibitor of nuclear factor kappa B kinase complex)
2. inhibitor of nuclear factor kappa B kinase subunit beta: IKBKB (inhibitor of nuclear factor kappa B kinase subunit beta)
3. inhibitor of nuclear factor kappa B kinase subunit epsilon: IKBKE (inhibitor of nuclear factor kappa B kinase subunit epsilon)
4. TANK binding kinase 1: TBK1 (TANK binding kinase 1)